Pathway figure: Two predominant DSB repair pathways in mammalian cells
Paper: 53BP1: a DSB escort. Zachary Mirman, et al. Genes Dev. 2020 Jan 1;34(1-2):7-23. PMC6938671, F1
Possible Homo sapiens genes, matched automatically to the figure's text: PNKP, XRCC4, LIG4, BRCA1, DNA2, BLM, WRN, EXO1, RAD52, RAD51, BRCA2, TOP3A, RMI2, EME1, MUS81, SLX4, GEN1
Possible Mus musculus genes, matched automatically to the figure's text: Pnkp, Xrcc4, Lig4, Brca1, nt, Dna2, Blm, Wrn, Exo1, Rad52, Rad51, Brca2, Top3a, Rmi2, Eme1, Mus81, Slx4, Gen1

Caption: The two predominant DSB repair pathways in mammalian cells. (A) Schematic of c-NHEJ repair of blunt or minimally processed DNA ends. This pathway is active throughout the cell cycle and the result is accurate repair or small insertions or deletions (indels). (B) Schematic of HDR of postreplicative (S/G2) DSBs. This pathway requires the generation of 3′ overhangs competent for loading Rad51. Single-strand annealing (SSA), resulting in deletions, can also occur if excessive resection exposes regions of homology. Accurate repair is achieved either by SDSA or HR followed by dissolution or resolution of the dHJ.
